PCCA (Homo sapiens): relations recorded in Recon X
Pathway Commons derived these pairs by rule from the database's reactions. Any PMIDs belong to those reactions, and may not test the pair.

PCCA catalyses a step that follows the step catalysed by ACAA2 [PMID 3460076, 8188292, 9469587, 9819701, 10407780]; ACADM [PMID 2565344, 3460076, 8188292]; ACADS [PMID 2565344, 3460076, 8188292]; ACAT1 [PMID 676035, 3460076, 5725512, 6765947, 8188292, 8434582 and 3 more]; ACOT2 [PMID 3460076, 8188292, 11013297]; ACOT7 [PMID 3460076, 8188292, 11013297]; ACSS1 [PMID 3460076, 8188292, 11150295]; ALDH6A1 [PMID 1527093, 3460076, 6765947, 8188292, 8434582, 10947204 and 2 more]; CA5A [PMID 3460076, 6765947, 8188292, 8356065, 9336012, 10409679 and 6 more]; CA5B [PMID 3460076, 6765947, 8188292, 8356065, 9336012, 10409679 and 6 more]; CRAT [PMID 3460076, 3759988, 8188292, 11257506]; ECHS1 [PMID 3460076, 8188292]; HADH [PMID 3460076, 8188292]; HADHB [PMID 3460076, 7639525, 8188292, 8434582, 9469587, 9819701 and 1 more]; MCCC1 [PMID 3460076, 7059658, 8188292, 11181649, 11406611]; MCCC2 [PMID 3460076, 7059658, 8188292, 11181649, 11406611]; SCP2 [PMID 3460076, 8188292, 10706581].
PCCA catalyses a step that precedes the step catalysed by MCEE [PMID 3460076, 6765947, 8188292, 8434582, 11481338, 13752080 and 2 more]; MLYCD [PMID 3460076, 8188292, 12123667, 12955715].
PCCA controls consumption of hydrogencarbonate [PMID 3460076, 8188292, 8434582]; propionyl-CoA(4-) [PMID 3460076, 8188292, 8434582].
PCCA controls production of (S)-methylmalonyl-CoA(5-) [PMID 3460076, 8188292, 8434582].
PCCA is in a complex with PCCB [PMID 6765947, 14681455, 20725044, 29033250].